Combined strategy for the overproduction of complex ergot alkaloid agroclavine
A combined strategy for the overproduction of complex ergot alkaloid agroclavine. Zhi-Pu Yu, et al. Synth Syst Biotechnol. 2022 Dec;7(4):1126-1132. PMC9428804, F1

The biosynthetic pathway of AC. (A) The biosynthetic pathway of AC in the native hosts. (B) the combined system designed for overproduction of AC in the current study.
